flavonol acylglucoside biosynthesis III - quercetin derivatives

Source: MetaCyc pathway diagram

Identifier: PWY-7172

Processes:
1. UDP-α-D-glucose + quercetin => H+ + UDP + quercetin-3-glucoside
   catalysed by: hydroxybenzoate UDP-glucosyltransferase / quercetin UDP-glucosyltransferase; flavonol 3-O-glucosyltransferase (inhibited by N-bromosuccinimide, 1-fluoro-2,4-dinitrobenzene, Fe2+, 2,4-dinitrobenzenesulfonyl chloride, UDP, Cu2+, diacetyl, Zn2+, diethylpyrocarbonate, 5,5'-dithio-bis-2-nitrobenzoate, tetranitromethane); flavonol 3-O-glucosyltransferase; quercetin-3-O-glucosyltransferase; flavonoid 3-O-glucosyltransferase; quercetin-O-glucosyltransferase; AT4g01070; flavonol 3-O-glucosyltransferase (inhibited by UDP)
2. quercetin-3-glucoside + 4-coumaroyl-CoA + H+ => quercetin 3-O-(6"-O-p-coumaroyl)-glucoside + coenzyme A
   catalysed by: flavonol 3-O-glucoside 6"-O-acyltransferase
3. 4-coumaroyl-CoA + quercetin 3-O-(6"-O-p-coumaroyl)-glucoside => quercetin 3-O-(3',6"-O-di-p-coumaroyl)-glucoside + coenzyme A
   catalysed by: flavonol 3-O-glucoside 3"-O-coumaroyltransferase
4. feruloyl-CoA + H+ + quercetin-3-glucoside => coenzyme A + quercetin 3-O-(6"-O-feruloyl)-glucoside
   catalysed by: flavonol 3-O-glucoside 6"-O-acyltransferase
5. quercetin 3-O-(6"-O-feruloyl)-glucoside + 4-coumaroyl-CoA => coenzyme A + quercetin 3-O-(3"-O-p-coumaroyl, 6"-O-feruloyl)-glucoside
   catalysed by: flavonol 3-O-glucoside 3"-O-coumaroyltransferase
6. H+ + 4-coumaroyl-CoA + quercetin-3-glucoside => quercetin 3-O-(4"-O-p-coumaroyl)-glucoside + coenzyme A
   catalysed by: flavonol 3-O-glucoside 4"-O-coumaroyltransferase
7. quercetin-3-glucoside + H+ + 4-coumaroyl-CoA => coenzyme A + quercetin 3-O-(3'-O-p-coumaroyl)-glucoside
   catalysed by: flavonol 3-O-glucoside 3"-O-coumaroyltransferase
